Organism: Mus musculus
Source: miRTarBase
Content: experimentally tested microRNA to target interactions; genes are those of the organism named

Repressed targets with strong evidence (1):
- Prdm16 (PR domain containing 16): Luciferase reporter assay, qRT-PCR, Western blot; PMID 27240637

Weak evidence from HITS-CLIP, PMID 19536157 (2):
- Ephb3 (Eph receptor B3)
- Fbxl16 (F-box and leucine-rich repeat protein 16)

Weak evidence from HITS-CLIP, PMID 21258322 (14):
- Borcs7 (BLOC-1 related complex subunit 7)
- Ecd (ecdysoneless cell cycle regulator)
- Erich5 (glutamate rich 5)
- Fktn (fukutin)
- Mapkap1 (mitogen-activated protein kinase associated protein 1)
- Mpp7 (membrane protein, palmitoylated 7 (MAGUK p55 subfamily member 7))
- Mylip (myosin regulatory light chain interacting protein)
- Nav1 (neuron navigator 1)
- Nol10 (nucleolar protein 10)
- Ppp1r2 (protein phosphatase 1, regulatory inhibitor subunit 2)
- Uqcc4 (ubiquinol-cytochrome c reductase complex assembly factor 4)
- Ybx1 (Y box protein 1)
- Zfp941 (zinc finger protein 941)
- Zyg11b (zyg-ll family member B, cell cycle regulator)

Weak evidence from HITS-CLIP, PMID 23142080 (3):
- Ago1 (argonaute RISC catalytic subunit 1)
- 2900026A02Rik (RIKEN cDNA 2900026A02 gene)
- Mettl2 (methyltransferase 2, methylcytidine)

Weak evidence from HITS-CLIP, PMID 23597149 (2):
Axl Zdhhc3

Weak evidence from HITS-CLIP, PMID 25083871 (7):
Adsl Il5ra Kcnk6 Map3k7 Speer4b Sppl2a Tns4

microRNA: mmu-miR-149-5p
